A KEGG ortholog group

[Reactions catalysed]
Ubiquinone + NADH + H+ + 4 H+ <=> Ubiquinol + NAD+ + 4 H+ (R11945)

[Pathways]
Oxidative phosphorylation (map00190)
Metabolic pathways (map01100)

[Modules]
NAD(P)H:quinone oxidoreductase, chloroplasts and cyanobacteria (M00145)

[Functional classification]
Enzymes > 7. Translocases > 7.1  Catalysing the translocation of protons > 7.1.1  Linked to oxidoreductase reactions > 7.1.1.2  NADH:ubiquinone reductase (H+-translocating)

Name of this ortholog: NAD(P)H-quinone oxidoreductase subunit 2
KEGG ortholog K05573
Symbol: ndhB
EC: 7.1.1.2

[Genes in model organisms]
Arabidopsis thaliana (thale cress): ndhB
Oryza sativa japonica (Japanese rice): 112939907, ndhB
Synechocystis sp. PCC 6803: ndhB

[Cross-references]
COG: COG1007
GO: 0008137
